Pathway figure: Cooperation of autophagy with phagocytosis in microglial activation
Paper: Alzheimer’s Disease Pathogenesis: Role of Autophagy and Mitophagy Focusing in Microglia. Mehdi Eshraghi, et al. Int J Mol Sci. 2021 Apr;22(7):3330. PMC8036323, F5
Text mining of the figure suggests these Homo sapiens genes: CD36, TREM2, LAP, ATG7, ATG5, ULK1, MT-CO2

Caption: Cooperation of autophagy with phagocytosis in microglial activation. Autophagy and phagocytosis are tightly intertwined, making them promising therapeutic targets in Alzheimer’s diseases. Autophagy could be activated by activation of ULK 1. Interaction of Aβ with TREM2 and CD36 at the surface of microglia initiates phagocytosis, which is facilitated by autophagy mediators. LC3 recruitment to the single-membrane phagosomes is mediated by the activity of ATG 5 and ATG 7. Thereafter, Beclin1 and LC3 proteins translocate to the phagosomes, enhancing the fusion of phagosome into the lysosomal system. The interaction of autophagy and phagocytosis, through LC3-associated phagocytosis (LAP), enhances the efficiency of microglial phagocytosis in the elimination of extracellular cargos including Aβ aggregates. Rubicon’s activity is critical in the production of PtdIns(3)P at the phagosome, triggering the recruitment of the ATG5–12 and LC3-PE conjugation systems. On the other hand, toll-like receptors (TLRs) are involved in the induction of microglial autophagy. TLRs initiate signaling pathways, such as NF-κB. This pathway triggers the transcription of pro-inflammatory factors, such as NOS, COX2, NOX2, TNF-α, and pro-IL-1β, which are damaging to mitochondria, and consequently, induce the autophagic flux.
